Organism: Homo sapiens

Regulation collected from pathway and interaction resources:
GP5 (Platelet glycoprotein V) acts on [this gene product] [Cellinker; PMID 32589946]
AR (Androgen receptor) regulates transcription of [this gene product] [HTRIdb; PMID 20610535]
FOXP3 (Forkhead box protein P3) regulates transcription of [this gene product] [HTRIdb; PMID 20554955]
Binding partners, no direction known: EZR [Adhesome, Wang; PMID 15913605]; TLN1 [Adhesome, Wang; PMID 9786953]

Intercellular roles and location: adhesion, cell adhesion, cell surface, extracellular, intracellular, plasma membrane, plasma membrane transmembrane, receptor, transmembrane, transmembrane predicted

Target: LAYN
Identifier: Q6UX15
Protein name: Layilin